mtrA regulon
Corynebacterium glutamicum ATCC 13032, Abasy Atlas

Regulator gene: cg0862

Activated targets (21):
- cg2096, hypothetical protein: strong evidence
- cg0134: strong evidence
- cg0133: strong evidence
- cg0980, protein related to metalloendopeptidase: strong evidence
- nrdI (cg2787), ribonucleotide reductase stimulatory protein: strong evidence
- cg2777, hypothetical protein: strong evidence
- cg1612, acetyltransferase: strong evidence
- cg3395, proline/ectoine carrier: strong evidence
- cg1942: strong evidence
- cg1943, hypothetical protein: strong evidence
- betP (cg1016), glycine betaine transporter: strong evidence
- cg1665, hypothetical protein: strong evidence
- cg0896, hypothetical protein: strong evidence
- cg2052: strong evidence
- cg1517: strong evidence
- cg2789, glutaredoxin NrdH: strong evidence
- cg3254, hypothetical protein: strong evidence
- cg0282, hypothetical protein: strong evidence
- cg0859, hypothetical protein: strong evidence
- cg0715: strong evidence
- cg2786, ribonucleotide-diphosphate reductase subunit alpha: strong evidence

Repressed targets (10):
- rsmA (cg1038), dimethyladenosine transferase: strong evidence
- rpf2 (cg1037), hypothetical protein: strong evidence
- ppmA (cg3138), membrane protease subunit stomatin/prohibitin-like protein: strong evidence
- cg3139: strong evidence
- cg1041, pyridoxal/pyridoxine/pyridoxamine kinase: strong evidence
- cg1040, ABC transporter ATPase: strong evidence
- nlpC (cg2402), NPL/P60 family protein: strong evidence
- cg2747: strong evidence
- ispE (cg1039), 4-diphosphocytidyl-2-C-methyl-D-erythritol kinase: strong evidence
- cg0858: strong evidence
